CMP-3-deoxy-D-manno-octulosonate biosynthesis

Organisms with evidence: Arabidopsis thaliana
Source: PlantCyc 17.0

Identifier: PWY-1269
Pathway class: CMP-3-deoxy-D-manno-octulosonate Biosynthesis
References: PMID 15070398, 18503041

Summary:
This pathway is almost identical to CMP-KDO biosynthesis II (from D-arabinose 5-phosphate), were it not for the first step (D-arabinose 5-phosphate ← D-ribulose 5-phosphate) which has not been shown to exist in plants yet. The existence of a potential arabinose 5-phosphate isomerase has however been postulated, and a gene sharing sequence homology with the E. coli gene (kdsD) encoding this enzyme has been brought forward [PMID 15070398].

Reaction steps:
1. D-ribulose 5-phosphate <=> aldehydo-D-arabinose 5-phosphate (EC 5.3.1.13; DARAB5PISOM-RXN)
   no enzyme is linked to this step in the database
2. aldehydo-D-arabinose 5-phosphate <=> D-arabinofuranose 5-phosphate (RXN-16804; spontaneous)
3. D-arabinofuranose 5-phosphate + H2O + phosphoenolpyruvate => 3-deoxy-D-manno-octulosonate 8-phosphate + phosphate (EC 2.5.1.55; KDO-8PSYNTH-RXN)
   enzyme: 3-deoxy-8-phosphooctulonate synthase [Arabidopsis thaliana], gene not recorded; evidence: PMID 15070398, 12754267. Note: The Arabidopsis thaliana gene AtkdsA1 was isolated based on sequence similarity with its E. coli homologue, and heterologously expressed in E. coli. The purified recombinant enzyme was shown to have 3-deoxy-D-manno-octulosonate-8-phosphate synthase (KDOP synthase) activity. The enzyme does not appear to require any metal ions for activity as its activity is not affected by the presence of EDTA or DPA. Although the Arabidopsis enzyme was shown to be able to use 2-deoxy-D-ribose 5-phosphate as an alternative substrate (albeit with low catalytic efficiency), it could not use either D-erythrose 4-phosphate or D-ribose 5-phosphate. Finally, the thermostability of the protein is enhanced in the presence of PEP, while D-Arabinose 5-phosphate has no effect.
4. 3-deoxy-D-manno-octulosonate 8-phosphate + H2O => 3-deoxy-α-D-manno-2-octulosonate + phosphate (EC 3.1.3.45; KDO-8PPHOSPHAT-RXN)
   no enzyme is linked to this step in the database
5. 3-deoxy-α-D-manno-2-octulosonate + CTP => CMP-3-deoxy-β-D-manno-octulosonate + pyrophosphate (EC 2.7.7.38; CPM-KDOSYNTH-RXN)
   enzyme: CMP-3-deoxy-D-manno-2-octulosonate synthetase [Zea mays], encoded by CKS; evidence: PMID 10829033. Note: The Zea mays gene CKS was isolated through sequence homology with other CKSs from Gram-negative bacteria. A truncated version of the gene lacking the putative N-terminal signal peptide was heterologously expressed in E. coli and partially purified. The resulting protein was shown to catalyze the synthesis of CMP-KDO and not that of CDP-KDO demonstrating that, indeed, the maize CKS gene encodes a protein with CMP-KDO synthetase activity. The enzyme was shown to be inactive in the presence of ATP. Although the enzyme was significantly more effective more active with CTP than UTP at pH 7.0. The apparent Km values for CTP and UTP in the presence of 10 mM Mg2+ at pH 9.5 are 69 μM and 170 μM, respectively. Additionally, the CKS gene was shown to be able to complement the Salmonella thyphimurium kdsB mutant, defective in the gene coding for CKS.

Genes (1): CKS
